Solute carrier family 41 member 2 (gene SLC41A2, UniProt Q96JW4, HMDBP08810, locus 12q23.3)

Organism: Homo sapiens
Location: Cell membrane; Multi-pass membrane protein
General function: Involved in cation transmembrane transporter activity
Specific function: Acts as a plasma-membrane magnesium transporter
Domains: MgtE (PF01769)

Associated metabolites
Magnesium

Gene Ontology
Function: transporter activity; transmembrane transporter activity; substrate-specific transmembrane transporter activity; ion transmembrane transporter activity; cation transmembrane transporter activity
Process: transport; cation transport; ion transport; establishment of localization

References
PMID 14702039, PMID 15489334, PMID 11230166, PMID 16984228